Organism: Arabidopsis thaliana
Source: PlantGSEA

Genes (183):
LpxC3, AT1G16290, SIP1A, AT1G15190, AT4G36010, AT1G77420, CLPB3, FLR1, SK9, FAS1, FRS1, SCPL12, SP1L2, AT2G44820, UCC2, AT1G27540, MRL7-L, HSP21, AT5G66720, AT4G39380, AT1G63140, AT5G02180, TGH, CYP86C4, AT1G23700,
AT4G22940, FLA21, AT3G05180, AT3G56410, EMB3135, AT3G59670, CYP72A8, AT1G29240, MYB73, AT4G34560, ACX2, AT5G50650, AT5G62150, AT1G07700, AT3G26070, AT2G30615, AT5G62340, AT4G04480, AT5G63170, AT1G69480, ASN2, AT5G05480, AT3G43890, FWA, AT4G35670,
AT5G16990, AT4G04320, AT4G17620, AT1G49100, AT1G50120, STM, ARF8, AT2G06960, GPAT8, PLC1, IBR3, AT5G50350, AT5G19570, STE14A, AT3G27980, SUC6, ALDH5F1, AT3G47400, AT2G41780, ARP7, AT1G32220, MYB115, RPT5A, MRH2, SQD2,
LIP2, AT5G38680, APT3, AT4G01310, MGH3, AT3G27100, AT5G61970, AT4G17540, AT2G15910, AT5G67050, PDF1.5, CB5-A, AT4G35690, AT2G05220, DOF4.4, LBD32, AT1G68820, AT1G15060, GLOX1, AT2G45100, AP19, AT1G06420, AT5G38550, AT1G66070, ARASP,
AT4G33490, AT5G38380, AT5G37320, AT4G38050, AT1G21740, AT5G45470, AT5G66810, AT2G10550, ATBRXL2, CLPR1, SRC2, RBOHA, AT5G40510, TSO1, PME2, AT2G47880, AT1G67800, RR22, AT4G30320, MNS3, AT3G07470, NPC1, HEMC, AT3G59500, IRE1-1,
HAT2, PHR1, MYB121, LSH3, AT4G27580, AT2G05760, AT5G10340, AT1G03457, AT3G01060, AT3G54750, PPD6, PLDEPSILON, AT3G09360, PFD6, AT3G49550, HAM1, AT1G17540, AT5G39800, PHT4;3, AT3G49350, UGT72B3, PLA2-BETA, PHOS32, PEPR2, AT1G22550,
TOC1, AT5G38710, AT5G60710, RPS5A, AT1G16860, ANNAT1, AT2G25430, AT5G41540, FEY, AT1G27640, PUM12, AT1G55680, AT3G53990, CHB3, FLS3, DET2, SOT18, AT5G41640, WRKY24, AT5G23650, AT5G03970, MEE51, AT5G17650, AT5G65650, AT1G51480,
AT1G74840, AT3G61240, IAA5, AT2G40910, HSP17.6II, AT3G30247, AT1G78750, AT5G62260

Up-regulated genes that were nonadditively expressed in allopolyploid line 1200 relative to the 1:1 parent mix--parentmix_5200_FDR_PerGeneVar (Dataset S4 PubmedID:19274085)

Gene set: GAETA_ALLOPOLYPLOID/PARENT-MIX5200_PERGENEVAR_UP
Background Studies in resynthesized Brassica napus allopolyploids indicate that homoeologous chromosome exchanges in advanced generations (S5:6) alter gene expression through the loss and doubling of homoeologous genes within the rearrangements. Rearrangements may also indirectly affect global gene expression if homoeologous copies of gene regulators within rearrangements have differential affects on the transcription of genes in networks. Methodology/Principal Findings We utilized Arabidopsis 70mer oligonucleotide microarrays for exploring gene expression in three resynthesized B. napus lineages at the S0:1 and S5:6 generations as well as their diploid progenitors B. rapa and B. oleracea. Differential gene expression between the progenitors and additive (midparent) expression in the allopolyploids were tested. The S5:6 lines differed in the number of genetic rearrangements, allowing us to test if the number of genes displaying nonadditive expression was related to the number of rearrangements. Estimates using per-gene and common variance ANOVA models indicated that 6¨C15% of 26,107 genes were differentially expressed between the progenitors. Individual allopolyploids showed nonadditive expression for 1.6¨C32% of all genes. Less than 0.3% of genes displayed nonadditive expression in all S0:1 lines and 0.1¨C0.2% were nonadditive among all S5:6 lines. Differentially expressed genes in the polyploids were over-represented by genes differential between the progenitors. The total number of differentially expressed genes was correlated with the number of genetic changes in S5:6 lines under the common variance model; however, there was no relationship using a per-gene variance model, and many genes showed nonadditive expression in S0:1 lines. Conclusions/Significance Few genes reproducibly demonstrated nonadditive expression among lineages, suggesting few changes resulted from a general response to polyploidization. Furthermore, our microarray analysis did not provide strong evidence that homoeologous rearrangements were a determinant of genome-wide nonadditive gene expression. In light of the inherent limitations of the Arabidopsis microarray to measure gene expression in polyploid Brassicas, further studies are warranted
Authors: Liming Lai and Xijin Ge
Collection: Literature
